UBA1: innate immunity interactions
Curated in InnateDB. Organism: Homo sapiens.

- CDK2 physically associates with UBA1 (physical association). coimmunoprecipitation, embryonic stem cell line, PMID 21319273